tcrX regulon
Mycobacterium tuberculosis H37Rv, Abasy Atlas

Regulator gene: two component transcriptional regulator TcrX

Activated targets (5):
- Rv1986, amino-acid transporter: weak evidence
- gmhA, phosphoheptose isomerase: weak evidence
- tcrX, two component transcriptional regulator TcrX: weak evidence
- PPE52, PPE family protein PPE52: weak evidence
- Rv3706c, proline-rich protein: weak evidence

Repressed targets (2):
- Rv0095c, hypothetical protein: weak evidence
- esxR, ESAT-6 like protein EsxR: weak evidence

Targets with no stated sign (45):
- Rv0178, Mce associated membrane protein: weak evidence
- eccD5, ESX-5 type VII secretion system protein EccD: weak evidence
- Rv3249c, TetR family transcriptional regulator: weak evidence
- purT, phosphoribosylglycinamide formyltransferase PurT: weak evidence
- Rv3863, alanine-rich protein: weak evidence
- Rv0412c, membrane protein: weak evidence
- idsB, polyprenyl synthetase IdsB: weak evidence
- PPE9: weak evidence
- pit, low-affinity inorganic phosphate transporter: weak evidence
- Rv3269, hypothetical protein: weak evidence
- gca, GDP-mannose 4,6-dehydratase: weak evidence
- mazE1, antitoxin MazE1: weak evidence
- sigE, ECF RNA polymerase sigma factor SigE: weak evidence
- PPE43, PPE family protein PPE43: weak evidence
- Rv3160c, TetR family transcriptional regulator: weak evidence
- Rv2779c, Lrp/AsnC family transcriptional regulator: weak evidence
- mce3R, transcriptional repressor Mce3R: weak evidence
- lsr2, iron-regulated H-NS-like protein: weak evidence
- Rv1116, hypothetical protein: weak evidence
- bioF2, 8-amino-7-oxononanoate synthase: weak evidence
- Rv2307B, glycine-rich protein: weak evidence
- Rv0268c, hypothetical protein: weak evidence
- ald, L-alanine dehydrogenase: weak evidence
- mutT3, 8-oxo-dGTP diphosphatase: weak evidence
- fbpA, diacylglycerol acyltransferase/mycolyltransferase Ag85A: weak evidence
- mtb12, low molecular weight antigen MTB12: weak evidence
- whiB1, transcriptional regulator WhiB1: weak evidence
- esxN, ESAT-6 like protein EsxN: weak evidence
- Rv1985c, HTH-type transcriptional regulator: weak evidence
- Rv1870c, hypothetical protein: weak evidence
- alkB, transmembrane alkane 1-monooxygenase AlkB: weak evidence
- pks15, polyketide synthase: weak evidence
- pks16, polyketide synthase: weak evidence
- lat, L-lysine-epsilon aminotransferase: weak evidence
- atpA, ATP synthase subunit alpha: weak evidence
- ahcY, adenosylhomocysteinase: weak evidence
- Rv1503c, pseudo: weak evidence
- yrbE1A, membrane protein: weak evidence
- rubB, rubredoxin RubB: weak evidence
- Rv0320, hypothetical protein: weak evidence
- mazF1, toxin MazF1: weak evidence
- pks11, chalcone synthase: weak evidence
- accD4, propionyl-CoA carboxylase subunit beta AccD: weak evidence
- PE17, PE family protein PE17: weak evidence
- Rv2633c, hypothetical protein: weak evidence
